MIBiG BGC0002750: Tryptorubin A, Tryptorubin B

Organism: Streptomyces sp. CLI2509 (NCBI taxon 1984801)
Biosynthetic class: ribosomal, unmodified (precursor peptide trpA, core AWYIWY)
Locus: CP021118.1, positions 965782-965969. Evidence linking the locus to the compound: Heterologous expression
Annotation: completeness complete, quality questionable.

Compounds
- Tryptorubin A: C49H52N8O9, 896.3857 Da; SMILES [H][C@@]12CC3=CC=C(O)C(=C3)N3C=C(C[C@H](NC(=O)[C@H](C)N)C(=O)N1)C1=C3C=CC(=C1)C13C[C@H](N([C@H]1NC1=C3C=CC=C1)C(=O)[C@@H](NC2=O)[C@@H](C)CC)C(=O)N[C@@H](CC1=CC=C(O)C=C1)C(O)=O; structure evidence: NMR; database ids npatlas:NPA022838
- Tryptorubin B: SMILES [H][C@@]12CC3=CC=C(O)C(=C3)N3C=C(C[C@H](N)C(=O)N1)C1=C3C=CC(=C1)C13C[C@H](N([C@H]1NC1=C3C=CC=C1)C(=O)[C@@H](NC2=O)[C@@H](C)CC)C(=O)N[C@@H](CC1=CC=C(O)C=C1)C(O)=O; structure evidence: NMR

Genes, in cluster order
- trpA (26 aa, - strand)

References: doi:10.1002/anie.202208361